Regulon: ArgR regulon
Organism: Mycobacterium sp. JLS
Source: RegPrecise 3
Regulator type: Transcription factor
Regulation mode: repressor (activator)
Size: 8 genes in 1 operons
Method: comparative genomics reconstruction; positions are relative to the first gene's start codon
Biological process: Arginine biosynthesis
Effector: Arginine
Regulator family: ArgR
Regulator locus tag: Mjls_2982
Regulog: ArgR - Mycobacteriaceae

Regulated operons:
- argC-argJ-argB-argD-argF-argR-argG-argH. Site: TTTGCATTTAACTGCATA at -21 (score 5.5). Genes: argC (Mjls_2987): N-acetyl-gamma-glutamyl-phosphate reductase (EC 1.2.1.38); argJ (Mjls_2986): Glutamate N-acetyltransferase (EC 2.3.1.35) / N-acetylglutamate synthase (EC 2.3.1.1); argB (Mjls_2985): Acetylglutamate kinase (EC 2.7.2.8); argD (Mjls_2984): Acetylornithine aminotransferase (EC 2.6.1.11); argF (Mjls_2983): Ornithine carbamoyltransferase (EC 2.1.3.3); argR (Mjls_2982): Arginine metabolism transcriptional regulator ArgR, ArgR family; argG (Mjls_2981): Argininosuccinate synthase (EC 6.3.4.5); argH (Mjls_2980): Argininosuccinate lyase (EC 4.3.2.1).
